Relations of Homo sapiens RN7SKP276 in Comparative Toxicogenomics Database, through Pathway Commons

RN7SKP276 is affected by S-(1,2-dichlorovinyl)-L-cysteine [PMID 35811015]; lipopolysaccharide [PMID 35811015].